Target: FGD2
Organism: Homo sapiens
Identifier: Q7Z6J4
Protein name: FYVE, RhoGEF and PH domain-containing protein 2

Regulation collected from pathway and interaction resources:
- MYC (Myc proto-oncogene protein) inhibits FGD2 [SPIKE; PMID 17093053]
- FOXP3 (Forkhead box protein P3) regulates transcription of FGD2 [HTRIdb; PMID 20554955]

Intercellular roles and location: intracellular